Amino Acids (Glutamine) in Methanothermobacter marburgensis str. Marburg
Subsystem of Casini2022 - Methanothermobacter marburgensis Marburg (BioModels MODEL2211290003), a genome-scale metabolic model of Methanothermobacter marburgensis str. Marburg. It holds 1 reaction and 1 gene.

1. GlnA: Glutamine synthetase, EC 6.3.1.2
   ATP + L-Glutamate + Ammonia -> ADP + L-Glutamine + Intracellular proton, H+_c + Phosphate  (cytosol)
   Genes: ISG34_00770
   KEGG R00253